CTBP1: innate immunity interactions
Curated in InnateDB. Organism: Homo sapiens.

APC interacts with CTBP1 (physical association). affinity chromatography technology, PMID 16510875; anti bait coimmunoprecipitation, epithelial cell, colorectal adenocarcinoma cell line, PMID 15525529; affinity chromatography technology, PMID 15525529
CTBP1 interacts with HEMGN (physical association). coimmunoprecipitation, epithelial cell, embryonic kidney cell line, PMID 21988832; affinity chromatography technology, PMID 21988832
CTBP1 interacts with THAP11 (physical association). coimmunoprecipitation, epithelial cell, embryonic kidney cell line, PMID 21988832; affinity chromatography technology, PMID 21988832
CTBP1 physically interacts with APC (physical interaction). pull down, PMID 15525529; affinity chromatography technology, PMID 15525529
CTNNB1 interacts with CTBP1 (physical association). anti bait coimmunoprecipitation, epithelial cell, colorectal adenocarcinoma cell line, PMID 15525529; affinity chromatography technology, PMID 15525529
Complex of 10 interactors (physical association). anti tag coimmunoprecipitation, epithelial cell, embryonic kidney cell line, PMID 21903422
PNN physically interacts with CTBP1 (physical interaction). gst pull down, epithelial cell, cervical cancer cell line, PMID 15542832; anti tag coimmunoprecipitation, epithelial cell, cervical cancer cell line, PMID 15542832; coimmunoprecipitation, epithelial cell, cervical cancer cell line, PMID 15542832; pull down, PMID 15542832